BioModels BIOMD0000000768: Eftimie2010 - immunity to melanoma

Organism: Homo sapiens
Publication: PMID 20450922
Annotated as: GO:0002418, EFO:0000756

The paper describes a model of immunity to melanoma. Created by COPASI 4.25 (Build 207)
This model is described in the article: Modeling anti-tumor Th1 and Th2 immunity in the rejection of melanoma Raluca Eftimie, Jonathan L. Bramson, David J.D. Earn Journal of Theoretical Biology 265 (2010) 467–480
Abstract: Recent experiments indicate that CD4+ Th2 cells can reject skin tumors in mice, while CD4+ Th1 cells cannot (Mattes et al., 2003; Zhang et al., 2009). These results are surprising because CD4+ Th1 cells are typically considered to be capable of tumor rejection. We used mathematical models to investigate this unexpected outcome. We found that neither CD4+ Th1 nor CD4+ Th2 cells could eliminate the cancer cells when acting alone, but that tumor elimination could be induced by recruitment of eosinophils by the Th2 cells. These recruited eosinophils had unexpected indirect effects on the decay rate of type 2 cytokines and the rate at which Th2 cells are inactivated through interactions with cancer cells. Strikingly, the presence of eosinophils impacted tumor growth more significantly than the release of tumor-suppressing cytokines such as IFN-g and TNF-a. Our simulations suggest that novel strategies to enhance eosinophil recruitment into skin tumors may improve cancer immunotherapies.

Compartments: tme (size 1) NCIT:C94498

Species
- Th: initial 0; CL:0000912. Th cells
- T: initial 100000; CL:0001064. tumor cell
- Cs: initial 0; NCIT:C20464. tumor suppressing cytokine
- Cp: initial 0; NCIT:C20464. tumor promoting cytokine
- C: initial 0; NCIT:C20464. cytokine produced by Th cells

Reactions
1. Th stimulation: (nothing) => Th
   modifiers: C (raises the rate), T (raises the rate), Cp (lowers the rate)
   rate = tme * ths(ath, C, T, h2, kp, Cp)
   GO:0042098
2. Th growth: (nothing) => Th
   modifier: Cp (lowers the rate)
   rate = tme * thg(bth, Th, kth, kp, Cp)
   GO:0042098
3. Th death: Th => (nothing)
   rate = tme * thd(cth, f)
   GO:0008219
4. Th exhaustion: Th => (nothing)
   modifier: T (raises the rate)
   rate = tme * the(dth, T, Th)
   GO:0008219
5. tumor growth: (nothing) => T
   modifiers: Cp (raises the rate), Cs (lowers the rate)
   rate = tme * tg(atum, T, kp, Cp, ktum, ks, Cs)
   GO:0008283
6. tumor death: T => (nothing)
   modifier: Cs (raises the rate)
   rate = tme * td(gtum, Cs, T, h0)
   GO:0008219
7. cytokine decay: C => (nothing)
   rate = tme * j0 * C
   GO:0030163
8. Th cytokine secretion: (nothing) => C
   modifiers: Th (raises the rate), T (raises the rate), Cp (lowers the rate)
   rate = tme * cyt(i11, Th, c, T, h2, kp, Cp)
   GO:0050663
9. TS cytokine decay: Cs => (nothing)
   rate = tme * jts * Cs
   GO:0030163
10. TS cytokine secretion: (nothing) => Cs
   modifiers: Th (raises the rate), T (raises the rate), Cp (lowers the rate)
   rate = tme * cyt(i21, Th, c, T, h2, kp, Cp)
   GO:0050663
11. TP cytokine decay: Cp => (nothing)
   rate = tme * jtp * Cp
   GO:0030163
12. TP cytokine secretion: (nothing) => Cp
   modifiers: Th (raises the rate), T (raises the rate)
   rate = tme * tp1(i31, Th, c, T, h2)
   GO:0050663
13. TP cytokine by tumor: (nothing) => Cp
   modifier: T (raises the rate)
   rate = tme * tp2(i3t, T, h1)
   GO:0050663

Rules and equations
- f = Th

Functions
- cyt(i, Th, c, T, h2, kp, Cp) = (i * Th + c) * T / ((h2 + T) * (1 + kp * Cp))
- tp2(i3t, T, h1) = i3t * T^2 / (h1^2 + T^2)
- tp1(i31, Th, c, T, h2) = (i31 * Th + c) * T / (h2 + T)
- thd(cth, f) = cth * f
- the(dth, T, Th) = dth * T * Th
- thg(bth, Th, kth, kp, Cp) = bth * Th * (1 - kth * Th) / (1 + kp * Cp)
- ths(ath, C, T, h2, kp, Cp) = ath * C * T / ((h2 + T) * (1 + kp * Cp))
- td(gtum, Cs, T, h0) = gtum * Cs * T / (h0 + T)
- tg(atum, T, kp, Cp, ktum, ks, Cs) = atum * T * (1 + kp * Cp) * (1 - ktum * T) / (1 + ks * Cs)

Parameters
ath = 0.008 1/d; bth = 0.09 1/d; cth = 0.1 1/d; kth = 1e-08 1; k1 = 1e-08 1; kp = 1 1; ks = 1 1; dth = 1e-07 1/d; atum = 0.514 1/d; ktum = 1.02e-09 1; gtum = 0.2 1/d; h2 = 1000 1
h1 = 1e+06 1; h0 = 100000 1; j0 = 34 1/d; jts = 34 1/d; jtp = 34 1/d; i11 = 5.4 1/d; i21 = 8.6 1/d; i31 = 0.00038 1/d; i3t = 10 1/d; c = 1 1/d